(6E)-8-methylnon-6-enoyl-CoA (cpd38885) in ModelSEED biochemistry

formula C31H48N7O17P3S, charge -4; SMILES CC(C)/C=C/CCCCC(=O)SCCNC(=O)CCNC(=O)[C@H](O)C(C)(C)COP(=O)([O-])OP(=O)([O-])OC[C@H]1O[C@@H](n2cnc3c(N)ncnc32)[C@H](O)[C@@H]1OP(=O)([O-])[O-]; InChIKey JGNCYWQFXLYWMO-RSERDAIDSA-J

Synonyms: (E)-8-methylnon-6-enoyl-CoA

MetaCyc CPD-23340; ChEBI 149597

Formed in:
- ATP + CoA + 8-Methyl-6-nonenoic acid <=> ADP + Phosphate + (6E)-8-methylnon-6-enoyl-CoA (rxn58099)
Consumed in:
- Vanillylamine + (6E)-8-methylnon-6-enoyl-CoA <=> CoA + H+ + Capsaicin (rxn55541)